Regulated entity: acetyl-CoA
Type: small molecule
Organism: Homo sapiens
Identifier: CHEBI:15351

Curated causal relations that act on it:
ACLY (ATP-citrate synthase) up-regulates the quantity of acetyl-CoA (small molecule) by chemical modification.
  Evidence (PMID 19286649; Homo sapiens): ATP citrate lyase (ACL) is a cytosolic enzyme that catalyzes the synthesis of acetyl-CoA and oxaloacetate using citrate, CoA, and ATP as substrates and Mg(2+) as a necessary cofactor.

DIP2A (Disco-interacting protein 2 homolog A) up-regulates the quantity of acetyl-CoA (small molecule) by chemical modification.
  Evidence (PMID 30672040; in vitro): In this paper, we summarized the conservation of gene sequences and protein domains of DIP2 family members and predicted that they may have a similar functional role in acetyl-coenzyme A (acetyl-CoA) synthesis. We then used the most characterized member, disconnected interacting protein 2 homolog A (DIP2A), for further study. DIP2A is a cytoplasmic protein that is preferentially localized to mitochondria, and its acetyl-CoA synthetase activity has been demonstrated in vitro. Furthermore, the level of acetyl-CoA in HEK293 cells overexpressing DIP2A was increased, which is consistent with its metabolically related function.

PDH (complex: PDHX, PDHA1, DLD, DLAT, PDHB, PDHA2) up-regulates the quantity of acetyl-CoA (small molecule) by chemical modification.
  Evidence (PMID 29059435; Homo sapiens): The mitochondrial pyruvate dehydrogenase complex (PDC) irreversibly decarboxylates pyruvate to acetyl coenzyme A, thereby linking glycolysis to the tricarboxylic acid cycle and defining a critical step in cellular bioenergetics.

coenzyme A(4-) (small molecule) up-regulates the quantity of acetyl-CoA (small molecule) as its precursor.
  Evidence (PMID 19286649; Homo sapiens): ATP citrate lyase (ACL) is a cytosolic enzyme that catalyzes the synthesis of acetyl-CoA and oxaloacetate using citrate, CoA, and ATP as substrates and Mg(2+) as a necessary cofactor.

pyruvate (small molecule) up-regulates the quantity of acetyl-CoA (small molecule) as its precursor.
  Evidence (PMID 29059435; Homo sapiens): The mitochondrial pyruvate dehydrogenase complex (PDC) irreversibly decarboxylates pyruvate to acetyl coenzyme A, thereby linking glycolysis to the tricarboxylic acid cycle and defining a critical step in cellular bioenergetics.

ACACA (Acetyl-CoA carboxylase 1) down-regulates the quantity of acetyl-CoA (small molecule) by chemical modification.
  Evidence (PMID 20952656; Homo sapiens): ACC catalyzes the carboxylation of acetyl-CoA to malonyl-CoA, the rate-limiting and first committed step in de novo fatty acid biosynthesis. Two isoforms of ACC exist in mammals, ACC1 and ACC2, and both enzymes function to carboxylate acetyl-CoA to form malonyl-CoA

ACACB (Acetyl-CoA carboxylase 2) down-regulates the quantity of acetyl-CoA (small molecule) by chemical modification.
  Evidence (PMID 20952656; Homo sapiens): ACC catalyzes the carboxylation of acetyl-CoA to malonyl-CoA, the rate-limiting and first committed step in de novo fatty acid biosynthesis. Two isoforms of ACC exist in mammals, ACC1 and ACC2, and both enzymes function to carboxylate acetyl-CoA to form malonyl-CoA

CS (Citrate synthase, mitochondrial) down-regulates the quantity of acetyl-CoA (small molecule) by chemical modification.
  Evidence (PMID 3013232; Homo sapiens): Citrate synthase catalyzes an important step within the cycle, the Claisen condensation of acetyl-Coenzyme A with oxaloacetate to form citrate; and it is the only enzyme in the cycle that can catalyze the formation of a carbon-carbon bond.

FASN (Fatty acid synthase) down-regulates the quantity of acetyl-CoA (small molecule) by chemical modification.
  Evidence (PMID 15507492; Homo sapiens): Human fatty acid synthase (FAS) is a complex homodimeric (552-kDa) enzyme that regulates the de novo biosynthesis of long-chain fatty acids. This cytosolic enzyme catalyzes the formation of 16 carbon (C16) palmitate, from acetyl-coenzyme A (acetyl-CoA) and malonyl-coenzyme A (malonyl-CoA) in the presence of NADPH.

HMGCS2 (Hydroxymethylglutaryl-CoA synthase, mitochondrial) down-regulates the quantity of acetyl-CoA (small molecule) by chemical modification.
  Evidence (PMID 29597274): Mitochondrial 3-hydroxy-3-methylglutaryl-CoA (HMG-CoA) synthase (mHS, EC 2.3.3.10) catalyzes the condensation reaction between acetyl-CoA and acetoacetyl-CoA in ketone body synthesis